(5aS)-5,5a-dihydrophenazine-1,6-dicarboxylate (cpd31828) in ModelSEED biochemistry

formula C14H8N2O4, charge -2, mass 268.228; SMILES O=C([O-])C1=CC=CC2=Nc3c(cccc3C(=O)[O-])N[C@@H]12; InChIKey INPMVLIHPFWVLB-NSHDSACASA-L

MetaCyc CPD-19104; ChEBI 131978

Formed in:
- O2 + (1R,10aS)-1,4,10,10a-tetrahydrophenazine-1,6-dicarboxylate => H2O2 + (5aS)-5,5a-dihydrophenazine-1,6-dicarboxylate (rxn46104)
- (1R)-1,2,10,10a-tetrahydrophenazine-1-carboxylate => (5aS)-5,5a-dihydrophenazine-1,6-dicarboxylate (rxn47950)